6-Deoxoteasterone (cpd14535) in ModelSEED biochemistry

formula C28H50O3, charge 0, mass 434.0; SMILES CC(C)[C@H](C)[C@@H](O)[C@H](O)[C@@H](C)[C@H]1CC[C@H]2[C@@H]3CC[C@H]4C[C@@H](O)CC[C@]4(C)[C@H]3CC[C@]12C; InChIKey WPHVOXMMNSLJSF-GUOPQYDVSA-N

Synonyms: (22R,23R)-5alpha-campestane-3beta,22,23-triol; (22R,23R,24S)-5alpha-ergostane-3beta,22,23-triol; 6-deoxyteasterone; Campestan-3beta,22R,23R-triol; deoxoteasterone

KEGG C15799; MetaCyc CPD-715; ChEBI 20716

Formed in:
- O2 + 2 H+ + 6-Deoxocathasterone => H2O + 6-Deoxoteasterone (rxn07281, EC 1.14.-.-)
- O2 + 6-Deoxocathasterone => 6-Deoxoteasterone (rxn30926)
- 6-Deoxoteasterone [inside] <=> 6-Deoxoteasterone [outside] (rxn32075)
- O2 + 6-Deoxocathasterone + Reduced flavin <=> H2O + H+ + Flavin + 6-Deoxoteasterone (rxn41951)
- O2 + 6-Deoxocathasterone + reduced [NADPH--hemoprotein reductase] <=> H2O + H+ + 6-Deoxoteasterone + oxidized [NADPH--hemoprotein reductase] (rxn56790)
Consumed in:
- 6-Deoxoteasterone => 2 H+ + 3-Dehydro-6-deoxoteasterone (rxn07282, EC 1.14.-.-)
- O2 + 6-Deoxoteasterone => H2O + Teasterone (rxn07288, EC 1.14.-.-)
- NADP + O2 + H+ + 6-Deoxoteasterone => H2O + NADPH + Teasterone (rxn21918)
- 2 O2 + 2 Reduced flavoprotein + 6-Deoxoteasterone <=> 3 H2O + 2 Oxidized flavoprotein + Teasterone (rxn39810)
- 3 O2 + 3 Reduced flavoprotein + 6-Deoxoteasterone <=> 4 H2O + 3 Oxidized flavoprotein + 7-Oxateasterone (rxn40426)
- O2 + 6-Deoxoteasterone + Reduced flavin <=> H2O + H+ + Flavin + 6-hydroxyteasterone (rxn46923)
- 6-Deoxoteasterone + Acceptor <=> 3-Dehydro-6-deoxoteasterone + Donor-H2 (rxn47194)
- O2 + 6-Deoxoteasterone + reduced [NADPH--hemoprotein reductase] <=> H2O + H+ + 6-hydroxyteasterone + oxidized [NADPH--hemoprotein reductase] (rxn56823)
- O2 + 6-Deoxoteasterone + reduced [NADPH--hemoprotein reductase] <=> 2 H2O + H+ + 3-Dehydro-6-deoxoteasterone + oxidized [NADPH--hemoprotein reductase] (rxn56829)
- 2 O2 + 6-Deoxoteasterone + 2 reduced [NADPH--hemoprotein reductase] <=> 3 H2O + 2 H+ + Teasterone + 2 oxidized [NADPH--hemoprotein reductase] (rxn56841)
- 2 O2 + 6-Deoxoteasterone + 2 Reduced flavin <=> 3 H2O + 2 H+ + 2 Flavin + Teasterone (rxn58770)
- O2 + 6-Deoxoteasterone + Reduced flavin <=> 2 H2O + H+ + Flavin + 3-Dehydro-6-deoxoteasterone (rxn59663)